# 3'-phosphoadenylylsulfate:17beta-estradiol 3-sulfotransferase
KEGG reaction R00535

## Equation
3'-Phosphoadenylyl sulfate + Estradiol-17beta <=> Adenosine 3',5'-bisphosphate + Estradiol-17beta 3-sulfate

## Compounds
  3'-Phosphoadenylyl sulfate (C00053, C10H15N5O13P2S)
  Adenosine 3',5'-bisphosphate (C00054, C10H15N5O10P2)
  Estradiol-17beta (C00951, C18H24O2)
  Estradiol-17beta 3-sulfate (C08357, C18H24O5S)

## Substrate-product pairs
  3'-Phosphoadenylyl sulfate / Adenosine 3',5'-bisphosphate (RC00007)
  Estradiol-17beta / Estradiol-17beta 3-sulfate (RC00128)

## Pathways
  Steroid hormone biosynthesis (map00140)

## Enzymes
  steroid sulfotransferase (EC 2.8.2.15)

## Cross-references
  RHEA: 52375
